Grm1
Organism: Rattus norvegicus
Protein name: Metabotropic glutamate receptor 1

Ligands in cell-cell communication lists:
1. Efnb2: listed by ConnectomeDB2025; PMID 15745950